Caption: NRF2 signaling and inflammation. Under basal conditions, NRF2 is bound to its repressor, KEAP1 and ultimately degraded by the proteasome following ubiquitination. However, under oxidative stress, free NRF2 translocates to the nucleus and dimerizes with small MAF family proteins. This complex binds to and promotes the expression of genes with an antioxidant response element, such as HO-1. HO-1 directly inhibits pro-inflammatory cytokines while upregulating anti-inflammatory cytokines as well as catalyzing the breakdown of heme into carbon monoxide, free iron, and biliverdin. Carbon monoxide is an inhibitor of the NFκB pathway, resulting in an overall decrease of pro-inflammatory cytokines. The image in was created using BioRender.com.
Paper: Repurposing Drugs to Treat Heart and Brain Illness. Maranda S. Cantrell, et al. Pharmaceuticals (Basel). 2021 Jun;14(6):573. PMC8235459, F5
Pathway figure: Repurposing Drugs to Treat Heart and Brain Illness
